RHEA:75659: (11Z,14Z)-eicosadienoate + O2 = 12-hydroperoxy-(10E,14Z)-eicosadienoate

Left side:
- (11Z,14Z)-eicosadienoate [(11Z,14Z)-icosadienoate]: CHEBI:77220; formula C20H35O2, charge -1; SMILES CCCCC/C=C\C/C=C\CCCCCCCCCC(=O)[O-]
- O2 [dioxygen]: CHEBI:15379; formula O2, charge 0; SMILES O=O
Right side:
- 12-hydroperoxy-(10E,14Z)-eicosadienoate [12-HPEDE(1−)]: CHEBI:194414; formula C20H35O4, charge -1; SMILES CCCCC/C=C\CC(/C=C/CCCCCCCCC(=O)[O-])OO
Reaction SMILES (left to right): CCCCC/C=C\C/C=C\CCCCCCCCCC(=O)[O-].O=O>>CCCCC/C=C\CC(/C=C/CCCCCCCCC(=O)[O-])OO
Status: approved, chemically balanced.

Enzymes curated in Swiss-Prot (1 proteins, 1 organisms):
- Pyricularia oryzae (strain 70-15 / ATCC MYA-4617 / FGSC 8958) (Rice blast fungus) (Magnaporthe oryzae): MGG_10859, Bifunctional dioxygenase (DOX)-epoxy alcohol synthase (EAS) (G4N2X9; physiological direction left-to-right; experimental; PMID:25121983)

Literature: PMID:25121983
